Relations of Homo sapiens CYP17A1 in KEGG, through Pathway Commons
The pairs below are inferred automatically from reactions and complexes. Any citations are for those, not for the pair itself.

CYP17A1 catalyses a step that follows the step catalysed by CH25H; CHDH; FADS2; GUSB; RETSAT; SCD5.
CYP17A1 catalyses a step that precedes the step catalysed by CH25H; CHDH; FADS2; GUSB; RETSAT; SCD5.